Reaction: H2O + t-Butyloxycarbonyl-Val-Pro-Arg-7-Amino-4-methylcoumarin <-> t-Butyloxycarbonyl-Val-Pro-Arg + 7-Amino-4-methylcoumarin (SABIO-RK)

Homo sapiens: thrombin (EC 3.4.21.5), SERPINA5 (P05154), F2 (P00734). Source: Mechanism of inhibition of activated protein C by protein C inhibitor (PMID 6323392).
  H2O + t-Butyloxycarbonyl-Val-Pro-Arg-7-Amino-4-methylcoumarin => 7-Amino-4-methylcoumarin + t-Butyloxycarbonyl-Val-Pro-Arg; tissue plasma; inhibited by Protein C inhibitor; rate law Inhibition; pH 8, 37 °C; concentration(Protein C inhibitor) 4.2e-08 to 7.8e-07 M, Ki(Protein C inhibitor) 6.7e-08 M, concentration(t-Butyloxycarbonyl-Val-Pro-Arg-7-Amino-4-methylcoumarin) 0.0001 M, concentration(unknown compound) 4.1e-08 M
Homo sapiens: thrombin (EC 3.4.21.5), SERPINA5 (Q9N2I2), F2 (P00734). Source: Bovine plasma protein C inhibitor with structural and functional homologous properties to human plasma protein C inhibitor (PMID 2160449).
  H2O + t-Butyloxycarbonyl-Val-Pro-Arg-7-Amino-4-methylcoumarin => t-Butyloxycarbonyl-Val-Pro-Arg + 7-Amino-4-methylcoumarin; tissue plasma; inhibited by Protein C inhibitor; rate law Inhibition; pH 8, 37 °C; concentration(t-Butyloxycarbonyl-Val-Pro-Arg-7-Amino-4-methylcoumarin) 0.0001 M, concentration(Protein C inhibitor) 1e-08 to 5e-07 M, Ki(Protein C inhibitor) 2.6e-08 M, concentration(unknown compound) 2e-08 M